MNXR103690: RE2521

Reaction: H(+) (MNXM1) + NADP(+) (MNXM5) + 2 Noradrenochrome o-semiquinone (MNXM739194) = 2 Noradrenochrome (MNXM64900) + NADPH (MNXM738702)
Mass and charge balanced.
Compounds:
- H(+) (MNXM1; mnx:PROTON), H, charge 1, SMILES [H+]
- NADP(+) (MNXM5; chebi:58349), C21H25N7O17P3, charge -3, SMILES NC(=O)C1=CC=C[N+]([C@@H]2O[C@H](COP(=O)([O-])OP(=O)([O-])OC[C@H]3O[C@@H](N4C=NC5=C4N=CN=C5N)[C@H](OP(=O)([O-])[O-])[C@@H]3O)[C@@H](O)[C@H]2O)=C1
- Noradrenochrome o-semiquinone (MNXM739194; biggM:CE5542), C8H7NO3, charge -1, SMILES [O]C1=CC2=C(C=C1[O-])NCC2O
- Noradrenochrome (MNXM64900; chebi:173732), C8H7NO3, charge 0, SMILES O=C1C=C2C(=NCC2O)CC1=O
- NADPH (MNXM738702; chebi:57783), C21H26N7O17P3, charge -4, SMILES NC(=O)C1=CN([C@@H]2O[C@H](COP(=O)([O-])OP(=O)([O-])OC[C@H]3O[C@@H](N4C=NC5=C4N=CN=C5N)[C@H](OP(=O)([O-])[O-])[C@@H]3O)[C@@H](O)[C@H]2O)C=CC1

The same reaction in each source database:
- BiGG RE2521C (RE2521): H+ + Nicotinamide adenine dinucleotide phosphate + 2 Noradrenochrome o-semiquinone = Nicotinamide adenine dinucleotide phosphate - reduced + 2 Noradrenochrome
- VMH RE2521C: Nicotinamide adenine dinucleotide phosphate - reduced + 2 noradrenochrome => h + Nicotinamide adenine dinucleotide phosphate + 2 noradrenochrome o-semiquinone
